EphA/ephrinA bidirectional signalling
Eph receptors and ephrins as targets for cancer therapy. Hong-Qing Xi, et al. J Cell Mol Med. 2012 Dec;16(12):2894-2909. PMC4393718, Fig 2

EphA/ephrinA bidirectional signalling. (A) Stimulation of ephrinA5 recruits and activates the Src-family kinase, FYN. Subsequently, FYN induces a change in the cellular architecture and adhesion of ephrinA5-expressing cells and results in mitogen-activated protein kinase (MAPK) activation . (B) EphA4 activates signal transducers and STAT3 . EphA receptors directly activate GTPases of the Rho family (RHOA, RAC1 and CDC42) through the exchange factor Ephexin ,. This pathway involves EphA2 and PI3 kinase in endothelial cells . EphA2 inhibits Akt , and inactivates focal adhesion kinase (FAK) through the SHP2 phosphatase . EphA2 activates RHOA through FAK ,. EphA1 inhibits integrin-linked kinase (ILK). EphB/ephrinB bidirectional signalling. (C) Growth Factor Receptor Bound protein 4 (GRB4) contains a SH2 domain and can link ephrinB ligands to a signalling network that modifies cell morphology . EphrinB1 disrupts focal adhesions through GRB4 . The phosphatase PTP-BL is recruited to the ephrinB carboxy-terminal tail. PTP-BL dephosphorylates ephrinB and inactivates Src . PDZ-RGS3 binds constitutively to ephrinB and catalyses the hydrolysis of GTP to GDP in the G-Alpha subunit of heterotrimeric GPCR. It also inhibits SDF1–mediated cell chemotaxis through the CXCR4 . (D) EphB forward signalling activates RAC1 and CDC42 exchange factors ,,. EphB2 activates Ras GAP to inhibit the H-RAS and R-RAS ,. EphB2 regulates cell positioning via PI3K . The EphB4 receptor suppresses breast cancer cell tumorigenicity through an Abl-Crk pathway . EphB2 regulates cell proliferation through an Abl-cyclin D1 pathway .

Candidate Homo sapiens genes, from OCR of the figure and alias matching: SRC, JAK2, CRK, CDC42, ILK, STAT3, RHO, RRAS
